2-(1-adamantyl)-4-methylphenol
Homo sapiens, Comparative Toxicogenomics Database, MeSH C432593

2-(1-adamantyl)-4-methylphenol results in increased activity of protein:
- NR1I3 (PMID 28927721)
